Biosynthesis of DHA-derived SPMs

Organism: Homo sapiens
Source: Reactome R-HSA-9018677; GO: long-chain fatty acid biosynthetic process (GO:0042759)

Docosahexaenoic acid (DHA), a major ω-3 polyunsaturated fatty acid (PUFA) found in fish oil is the source of D-series resolvins (RvDs), one of the specialized proresolving mediators (SPMs) that show potent anti-inflammatory and pro-resolving actions (Molfino et al. 2017). The biosynthesis of RvDs occurs mainly during the process of inflammation when endothelial cells interact with leukocytes. Dietary DHA circulates in plasma or is present in cellular membranes as it can easily integrate into membranes. On injury or infection, DHA moves with edema into the tissue sites of acute inflammation where it is converted to exudate RvDs to interact with local immune cells (Kasuga et al. 2008). The initial transformation of DHA by aspirin-acetylated cyclooxygenase-2 or cyclooxygenase-mediated catalysis can produce stereospecific D-resolvins (18(R)- or 18(S)-RvDs respectively). Combinations of oxidation, reduction and hydrolysis reactions determine the type of D-resolvin formed (RvD1-6) (Serhan et al. 2002, Serhan & Petasis 2011, Serhan et al. 2014).
PMID: 28694914, 12391014, 25359497, 21766791, 19050288

Parent pathway: Biosynthesis of specialized proresolving mediators (SPMs)
Contains the pathways:
- Biosynthesis of aspirin-triggered D-series resolvins
- Biosynthesis of DHA-derived sulfido conjugates
- Biosynthesis of protectins
- Biosynthesis of maresins
- Biosynthesis of D-series resolvins

Steps, following the curated links (steps without a link are placed after those that make their inputs):

1. ALOX15 oxidises DHA to 17(S)-Hp-DHA
O2 + DHA → 17(S)-Hp-DHA
Takes place in: cytosol
Enzyme or catalyst: ALOX15, arachidonate 15-lipoxygenase activity (EC 1.13.11.33)
In the absence of aspirin in human whole blood, isolated leukocytes and glial cells, 15-lipoxygenase (ALOX15) can oxygenate docosahexanoic acid (DHA) (Kim et al. 1990) to the 17(S) epimer 17(S)-hydroperoxy-docosahexanoic acid (17(S)-Hp-DHA) (Hong et al. 2003). This intermediate leads to the production of 17(S) epimer D-resolvins (as opposed to aspirin-triggered 17(R) epimer D-resolvins), as well as being the precursor for protectins and the proposed precursor for the production of protectin conjugates in tissue regeneration (PCTRs) and resolvin conjugates in tissue regeneration (RCTRs) (Dalli et al. 2015, Ramon et al. 2016).
Where:
  DHA = (4Z,7Z,10Z,13Z,16Z,19Z)-docosahexaenoate
  17(S)-Hp-DHA = (4Z,7Z,10Z,13Z,15E,17S,19Z)-17-hydroperoxydocosahexaenoate
PMID: 25713027, 2147774, 12590139
Followed by: step 2
Leads on, in another pathway, to: GPX4-2 reduces 17(S)-Hp-DHA to 17(S)-HDHA (in Biosynthesis of D-series resolvins); ALOX15 oxidises 17(S)-Hp-DHA to PDX (in Biosynthesis of protectins)

2. ALOX15 dehydrogenates 17(S)-Hp-DHA to 16S,17S-epoxy-DHA
17(S)-Hp-DHA + NADP+ → NADPH + 16S,17S-epoxy-DHA
Takes place in: cytosol
Enzyme or catalyst: ALOX15, arachidonate 15-lipoxygenase activity (EC 1.13.11.33)
Instead of undergoing a second oxygenation (to form PDX), the hydroperoxide intermediate 17(S)-Hp-DHA undergoes a hydrogen abstraction by 15-lipoxygenase (ALOX15) to form an intermediate epoxide, 16S,17S-epoxy-DHA (Hong et al. 2003, Serhan et al. 2006, Hong et al. 2007, Aursnes et al. 2015). This epoxide has now proved to be the precursor for the production of (neuro)protectin D1 ((N)PD1) as well as production of protectin conjugates in tissue regeneration (PCTRs) (Dalli et al. 2015, Ramon et al. 2016, Aursnes et al. 2015).
Where:
  16S,17S-epoxy-DHA = (16S,17S)-epoxy-(4Z,7Z,10Z,12E,14E,19Z)-docosahexaenoate
PMID: 16424216, 26580578, 26878209, 25713027, 17055291, 12590139
Leads on, in another pathway, to: GGT transfers GSH to 16S,17S-epoxy-DHA to form PCTR1 (in Biosynthesis of protectin and resolvin conjugates in tissue regeneration (PCTR and RCTR)); LTA4H:Zn2+ hydrolyses 16S,17S-epoxy-DHA to (N)PD1 (in Biosynthesis of protectins)

3. ALOX12:Fe2+ oxidises DHA to 14(S)-Hp-DHA
O2 + DHA → 14(S)-Hp-DHA
Takes place in: cytosol
Enzyme or catalyst: ALOX12:Fe2+, oxidoreductase activity, acting on single donors with incorporation of molecular oxygen, incorporation of two atoms of oxygen (EC 1.13.11)
Maresins are a family of anti-inflammatory and pro-resolving lipid mediators biosynthesized from docosahexaenoic acid (DHA) by macrophages. In the first step, DHA is oxygenated by lipoxygenase 12 using Fe2+ cofactor (ALOX12:Fe2+) to 14(S)-hydroperoxy-docosahexaenoic acid (14(S)-Hp-DHA) (Serhan et al. 2009, Deng et al. 2014). Maresin-like mediators MaR-L1 and Mar-L2 are produced by leukocytes and platelets and have been shown to restore reparative functions of diabetic macrophages in wounds (Brem & Tomic-Canic 2007, Hong et al. 2014). The same reaction as above can occur in human leukocytes and platelets to produce MaR-L1 and MaR-L2. The 14(S)-Hp-DHA intermediate can also serve as a precursor for maresin conjugates in tissue regeneration (MCTR) (Dalli et al. 2016).
Where:
  14(S)-Hp-DHA = (4Z,8E,10Z,12E,14S,16Z,19Z)-14-hydroperoxydocosahexaenoate
  ALOX12:Fe2+ = complex of ALOX12, Fe2+
PMID: 17476353, 19103881, 27791009, 25036362
Followed by: step 4
Leads on, in another pathway, to: ALOX5 oxidises 14(S)-Hp-DHA to 7(S),14(S)-diHp-DHA (in Biosynthesis of maresins); Hydroperoxy reducatase reduces 14(S)-Hp-DHA to 14(S)-HDHA (in Biosynthesis of maresin-like SPMs)

4. ALOX12:Fe2+ dehydrogenates 14(S)-Hp-DHA to 13(S),14(S)-epoxy-DHA
14(S)-Hp-DHA + NADP+ → NADPH + 13(S),14(S)-epoxy-DHA
Takes place in: cytosol
Enzyme or catalyst: ALOX12:Fe2+, arachidonate 12(S)-lipoxygenase activity (EC 1.13.11.31)
In macrophages, lipoxygenase 12 (ALOX12:Fe2+) may abstract hydrogen from 14(S)-hydroperoxy-docosaheaenoic acid (14(S)-Hp-DHA) to form 13(S),14(S)-epoxy-DHA (Serhan et al. 2009, Dalli et al. 2013, Deng et al. 2014). This epoxy product is a central intermediate in maresin MaR1 and MaR2 and maresin conjugates in tissue regeneration (MCTR) biosyntheses (Dalli et al. 2016) as well as possessing potent proresolving activity (Dalli et al 2013).
Where:
  13(S),14(S)-epoxy-DHA = (13S,14S)-epoxy-(4Z,7Z,9E,11E,16Z,19Z)-docosahexaenoate
PMID: 19103881, 27791009, 23504711, 25036362
Leads on, in another pathway, to: GSTM4 dimer transfers GSH to 13(S),14(S)-epoxy-DHA to form MCTR1 (in Biosynthesis of maresin conjugates in tissue regeneration (MCTR)); Epoxide hydrolase hydrolyses 13(S),14(S)-epoxy-DHA to MaR1 (in Biosynthesis of maresins)

5. Ac-PTGS2 dimer oxidises DHA to 17(R)-Hp-DHA
O2 + DHA → 17(R)-Hp-DHA
Takes place in: cytosol
Enzyme or catalyst: Ac-PTGS2 dimer [endoplasmic reticulum membrane], oxidoreductase activity, acting on single donors with incorporation of molecular oxygen (active unit: Ac-PTGS2) (EC 1.13)
Normally, cyclooxygenases (COX) carry out stereospecific oxygenation of arachidonic acid to generate prostaglandins. When treated with aspirin (acetylsalicylic acid, ASA), dimeric cyclooxygenase-2 (COX2, PTGS2 dimer) can be acetylated. ASA covalently modifies PTGS2 by acetylating a serine residue at position 530 within the cyclooxygenase active site (Lucido et al. 2016). Acetylated PTGS2 dimer (Ac-PTGS2 dimer) changes the oxygenation stereospecificity towards its substrates, perhaps by steric shielding effects (Tosco 2013), producing a shift in lipid mediator production. Ac-PTGS2 dimer is able to incorporate molecular oxygen into ω-3 fatty acid docosahexaenoic acid (DHA), present in inflammatory exudates, to form the 17(R) epimer 17(R)-hydroperoxy-docosahexaenoic acid (17(R)-Hp-DHA) (Serhan et al. 2002, Sun et al. 2007). The product can either be transformed into aspirin-triggered D-resolvins or aspirin-triggered protectin D1 (Serhan et al. 2015).
Where:
  17(R)-Hp-DHA = (4Z,7Z,10Z,13Z,15E,17R,19Z)-17-hydroperoxydocosahexaenoic acid
  Ac-PTGS2 dimer = complex of Ac-PTGS2, heme b, PTGS2
  Ac-PTGS2: with O-acetyl-L-serine at 516
PMID: 25139562, 23786234, 12391014, 26859324, 17244615
Follows, from another pathway: ASA- acetylates PTGS2 (in Synthesis of Prostaglandins (PG) and Thromboxanes (TX))
Leads on, in another pathway, to: ALOX15 dehydrogenates 17(R)-Hp-DHA to 17R(16)-epoxy-DHA (in Biosynthesis of protectins); GPX4-2 reduces 17(R)-Hp-DHA to 17(R)-HDHA (in Biosynthesis of aspirin-triggered D-series resolvins)

Members (sub-pathways included) (17): ALOX12, ALOX15, ALOX5, CYP1A1, CYP1A2, CYP2C8, CYP2C9, CYP2D6, CYP2E1, CYP3A4, EPHX2, GPX4, GSTM4, HPGD, LTA4H, LTC4S, PTGS2